Graphical summary: the metabolic reprogramming during macrophage polarization induced by M-CSF (M2) and reinforced by IL-10 (M2c) leads to P2Y11 receptor upregulation
The Human G Protein-Coupled ATP Receptor P2Y11 Is Associated With IL-10 Driven Macrophage Differentiation. Georg Gruenbacher, et al. Front Immunol. 2019;10:1870. PMC6695557, Figure 9

Graphical summary: the metabolic reprogramming during macrophage polarization induced by M-CSF (M2) and reinforced by IL-10 (M2c) leads to P2Y11 receptor upregulation. Metabolic reprogramming involves activation of a signaling axis comprising AMP-activated kinase (AMPK), nicotinamide phosphoribosyltransferase (NAMPT), and NAD+. NAMPT is the rate-limiting enzyme of the NAD+ salvage pathway, which converts nicotinamide (NAM) into nicotinamide mononucleotide (NMN). NAD+ acts as macrophage metabolite that drives P2Y11 receptor expression, possibly via the NAD+-dependent deactylase SIRT1.

Candidate Homo sapiens genes, from OCR of the figure and alias matching: SIRT1, PRKAB2, PRKAA1, PRKAG1, PRKAG2, PRKAG3, NAMPT, P2RY11, PRKAA2, IL10, CSF1, PRKAB1
